An enzyme

## Reaction
corticosterone + 2 reduced adrenodoxin + O2 + 2 H+ = 18-hydroxycorticosterone + 2 oxidized adrenodoxin + H2O

## Reactions in KEGG
Corticosterone + 2 Reduced adrenal ferredoxin + Oxygen + 2 H+ <=> 18-Hydroxycorticosterone + 2 Oxidized adrenal ferredoxin + H2O (R03262)
18-Hydroxycorticosterone + Reduced adrenal ferredoxin + Oxygen <=> Aldosterone + Oxidized adrenal ferredoxin + 2 H2O (R03263)

## Substrates
corticosterone; reduced adrenodoxin; O2; H+

## Products
18-hydroxycorticosterone; oxidized adrenodoxin; H2O

## Pathways
Steroid hormone biosynthesis (map00140)
Metabolic pathways (map01100)

The enzyme described above: corticosterone 18-monooxygenase
EC 1.14.15.5
Class: Oxidoreductases > Acting on paired donors, with incorporation or reduction of molecular oxygen > With reduced iron-sulfur protein as one donor, and incorporation of one atom of oxygen into the other donor
Systematic name: corticosterone,reduced-adrenodoxin:oxygen oxidoreductase (18-hydroxylating)
Also called: corticosterone 18-hydroxylase; corticosterone methyl oxidase

## Orthologs
steroid 11beta-monooxygenase / corticosterone 18-monooxygenase (CYP11B2, K07433): human CYP11B2

## History
EC 1.14.15.5 created 1972

## References
Raman PB et al. Studies on aldosterone biosynthesis in vitro. Biochemistry 5:1795-804 (1966) PMID:4381410
